TRNA-queuosine biosynthesis in Verminephrobacter eiseniae (strain EF01-2)

Class: tRNA modification

Member: NADPH-dependent 7-cyano-7-deazaguanine reductase, gene queF (Veis_4790), UniProt A1WS75, EC 1.7.1.13
  7-aminomethyl-7-carbaguanine + 2 NADP(+) = 7-cyano-7-carbaguanine + 2 NADPH + 3 H(+) [RHEA:13409]
  Location: Cytoplasm
  Function: Catalyzes the NADPH-dependent reduction of 7-cyano-7-deazaguanine (preQ0) to 7-aminomethyl-7-deazaguanine (preQ1).
  Evidence for the pathway: by sequence model
Member: Queuine tRNA-ribosyltransferase, gene tgt (Veis_0596), UniProt A1WFH2, EC 2.4.2.29
  7-aminomethyl-7-carbaguanine + guanosine(34) in tRNA = 7-aminomethyl-7-carbaguanosine(34) in tRNA + guanine [RHEA:24104]
  Cofactors: Zn(2+)
  Function: Catalyzes the base-exchange of a guanine (G) residue with the queuine precursor 7-aminomethyl-7-deazaguanine (PreQ1) at position 34 (anticodon wobble position) in tRNAs with GU(N) anticodons (tRNA-Asp, -Asn, -His and -Tyr). Catalysis occurs through a double-displacement mechanism. The nucleophile active site attacks the C1' of nucleotide 34 to detach the guanine base from the RNA, forming a covalent enzyme-RNA intermediate. The proton acceptor active site deprotonates the incoming PreQ1, allowing a nucleophilic attack on the C1' of the ribose to form the product. After dissociation, two additional enzymatic reactions on the tRNA convert PreQ1 to queuine (Q), resulting in the hypermodified nucleoside queuosine (7-(((4,5-cis-dihydroxy-2-cyclopenten-1-yl)amino)methyl)-7-deazaguanosine).
  Evidence for the pathway: by sequence model
